7 malonyl-CoA + acetyl-CoA + 7 H(+) = 7,9,10-trihydroxy-3-(2-oxopropyl)-1H-benzo[g]isochromen-1-one + 7 CO2 + 8 CoA + 2 H2O
Rhea reaction RHEA:62860

Left side:
- 7 x malonyl-CoA [malonyl-CoA(5−)]: CHEBI:57384; formula C24H33N7O19P3S, charge -5; SMILES CC(C)(COP(=O)([O-])OP(=O)([O-])OC[C@H]1O[C@@H](n2cnc3c(N)ncnc32)[C@H](O)[C@@H]1OP(=O)([O-])[O-])[C@@H](O)C(=O)NCCC(=O)NCCSC(=O)CC(=O)[O-]
- 7 x H(+) [hydron]: CHEBI:15378; formula H, charge 1; SMILES [H+]
- acetyl-CoA [acetyl-CoA(4−)]: CHEBI:57288; formula C23H34N7O17P3S, charge -4; SMILES CC(=O)SCCNC(=O)CCNC(=O)[C@H](O)C(C)(C)COP(=O)([O-])OP(=O)([O-])OC[C@H]1O[C@@H](n2cnc3c(N)ncnc32)[C@H](O)[C@@H]1OP(=O)([O-])[O-]
Right side:
- 7,9,10-trihydroxy-3-(2-oxopropyl)-1H-benzo[g]isochromen-1-one: CHEBI:146009; formula C16H12O6, charge 0; SMILES CC(=O)Cc1cc2cc3cc(O)cc(O)c3c(O)c2c(=O)o1
- 7 x CO2 [carbon dioxide]: CHEBI:16526; formula CO2, charge 0; SMILES O=C=O
- 8 x CoA [coenzyme A(4−)]: CHEBI:57287; formula C21H32N7O16P3S, charge -4; SMILES CC(C)(COP(=O)([O-])OP(=O)([O-])OC[C@H]1O[C@@H](n2cnc3c(N)ncnc32)[C@H](O)[C@@H]1OP(=O)([O-])[O-])[C@@H](O)C(=O)NCCC(=O)NCCS
- 2 x H2O [water]: CHEBI:15377; formula H2O, charge 0; SMILES O
Reaction SMILES (left to right): CC(C)(COP(=O)([O-])OP(=O)([O-])OC[C@H]1O[C@@H](N2C=NC3=C2N=CN=C3N)[C@H](O)[C@@H]1OP(=O)([O-])[O-])[C@@H](O)C(=O)NCCC(=O)NCCSC(=O)CC(=O)[O-].CC(C)(COP(=O)([O-])OP(=O)([O-])OC[C@H]1O[C@@H](N2C=NC3=C2N=CN=C3N)[C@H](O)[C@@H]1OP(=O)([O-])[O-])[C@@H](O)C(=O)NCCC(=O)NCCSC(=O)CC(=O)[O-].CC(C)(COP(=O)([O-])OP(=O)([O-])OC[C@H]1O[C@@H](N2C=NC3=C2N=CN=C3N)[C@H](O)[C@@H]1OP(=O)([O-])[O-])[C@@H](O)C(=O)NCCC(=O)NCCSC(=O)CC(=O)[O-].CC(C)(COP(=O)([O-])OP(=O)([O-])OC[C@H]1O[C@@H](N2C=NC3=C2N=CN=C3N)[C@H](O)[C@@H]1OP(=O)([O-])[O-])[C@@H](O)C(=O)NCCC(=O)NCCSC(=O)CC(=O)[O-].CC(C)(COP(=O)([O-])OP(=O)([O-])OC[C@H]1O[C@@H](N2C=NC3=C2N=CN=C3N)[C@H](O)[C@@H]1OP(=O)([O-])[O-])[C@@H](O)C(=O)NCCC(=O)NCCSC(=O)CC(=O)[O-].CC(C)(COP(=O)([O-])OP(=O)([O-])OC[C@H]1O[C@@H](N2C=NC3=C2N=CN=C3N)[C@H](O)[C@@H]1OP(=O)([O-])[O-])[C@@H](O)C(=O)NCCC(=O)NCCSC(=O)CC(=O)[O-].CC(C)(COP(=O)([O-])OP(=O)([O-])OC[C@H]1O[C@@H](N2C=NC3=C2N=CN=C3N)[C@H](O)[C@@H]1OP(=O)([O-])[O-])[C@@H](O)C(=O)NCCC(=O)NCCSC(=O)CC(=O)[O-].CC(=O)SCCNC(=O)CCNC(=O)[C@H](O)C(C)(C)COP(=O)([O-])OP(=O)([O-])OC[C@H]1O[C@@H](N2C=NC3=C2N=CN=C3N)[C@H](O)[C@@H]1OP(=O)([O-])[O-].[H+].[H+].[H+].[H+].[H+].[H+].[H+]>>CC(=O)C/C1=C/C2=C(C(=O)O1)/C(O)=C1/C(O)=CC(O)=C/C1=C\2.O=C=O.O=C=O.O=C=O.O=C=O.O=C=O.O=C=O.O=C=O.CC(C)(COP(=O)([O-])OP(=O)([O-])OC[C@H]1O[C@@H](N2C=NC3=C2N=CN=C3N)[C@H](O)[C@@H]1OP(=O)([O-])[O-])[C@@H](O)C(=O)NCCC(=O)NCCS.CC(C)(COP(=O)([O-])OP(=O)([O-])OC[C@H]1O[C@@H](N2C=NC3=C2N=CN=C3N)[C@H](O)[C@@H]1OP(=O)([O-])[O-])[C@@H](O)C(=O)NCCC(=O)NCCS.CC(C)(COP(=O)([O-])OP(=O)([O-])OC[C@H]1O[C@@H](N2C=NC3=C2N=CN=C3N)[C@H](O)[C@@H]1OP(=O)([O-])[O-])[C@@H](O)C(=O)NCCC(=O)NCCS.CC(C)(COP(=O)([O-])OP(=O)([O-])OC[C@H]1O[C@@H](N2C=NC3=C2N=CN=C3N)[C@H](O)[C@@H]1OP(=O)([O-])[O-])[C@@H](O)C(=O)NCCC(=O)NCCS.CC(C)(COP(=O)([O-])OP(=O)([O-])OC[C@H]1O[C@@H](N2C=NC3=C2N=CN=C3N)[C@H](O)[C@@H]1OP(=O)([O-])[O-])[C@@H](O)C(=O)NCCC(=O)NCCS.CC(C)(COP(=O)([O-])OP(=O)([O-])OC[C@H]1O[C@@H](N2C=NC3=C2N=CN=C3N)[C@H](O)[C@@H]1OP(=O)([O-])[O-])[C@@H](O)C(=O)NCCC(=O)NCCS.CC(C)(COP(=O)([O-])OP(=O)([O-])OC[C@H]1O[C@@H](N2C=NC3=C2N=CN=C3N)[C@H](O)[C@@H]1OP(=O)([O-])[O-])[C@@H](O)C(=O)NCCC(=O)NCCS.CC(C)(COP(=O)([O-])OP(=O)([O-])OC[C@H]1O[C@@H](N2C=NC3=C2N=CN=C3N)[C@H](O)[C@@H]1OP(=O)([O-])[O-])[C@@H](O)C(=O)NCCC(=O)NCCS.[H]O[H].[H]O[H]
Status: approved, chemically balanced.

Enzymes curated in Swiss-Prot (1 proteins, 1 organisms):
- Paecilomyces variotii (Byssochlamys spectabilis): VdtA, Non-reducing polyketide synthase VdtA (A0A443HK81; physiological direction left-to-right; experimental; PMID:31045362)

Literature: PMID:31045362
